107 reactions in ModelSEED biochemistry, ordered through shared intermediates.

1. NADPH + H+ + Desmosterol => NADP + Cholesterol
  cholesterol:NADP+ Delta24-oxidoreductase, rxn01063; EC 1.3.1.72; dG'0 -14.7 +/- 0.5 kcal/mol (eQuilibrator)
2. NADP + Cholesterol <=> NADPH + H+ + Provitamin D3
  Cholesterol:NADP+ delta7-oxidoreductase, rxn01062; EC 1.3.1.21
3. 2 NADP + CoA + Mevalonic acid <=> 2 NADPH + 2 H+ + HMG-CoA
  (R)-Mevalonate:NADP+ oxidoreductase (CoA acylating), rxn01501; EC 1.1.1.34; dG'0 3.8 +/- 0.6 kcal/mol (eQuilibrator)
4. ATP + Mevalonic acid <=> ADP + H+ + 5-phosphomevalonate
  ATP:(R)-mevalonate 5-phosphotransferase, rxn01607; EC 2.7.1.36; dG'0 -2.5 +/- 0.5 kcal/mol (eQuilibrator)
5. ATP + H+ + 5-phosphomevalonate <=> ADP + 5-diphosphomevalonate
  ATP:(R)-5-phosphomevalonate phosphotransferase, rxn02322; EC 2.7.4.2; dG'0 -0.2 +/- 0.2 kcal/mol (openTECR)
6. ATP + 5-diphosphomevalonate => ADP + Phosphate + CO2 + H+ + Isopentenyldiphosphate
  ATP:(R)-5-diphosphomevalonate carboxy-lyase (adding ATP; isopentenyl-diphosphate-forming), rxn00829; EC 4.1.1.33
7. Isopentenyldiphosphate <=> DMAPP
  Isopentenyl-diphosphate delta3-delta2-isomerase, rxn00830; EC 5.3.3.2; dG'0 -1.2 +/- 0.0 kcal/mol (openTECR)
8. Isopentenyldiphosphate + DMAPP => PPi + Geranyldiphosphate
  GPPSYN-RXN, rxn01213; EC 2.5.1.1
9. Isopentenyldiphosphate + Geranyldiphosphate => PPi + Farnesyldiphosphate
  Geranyl-diphosphate:isopentenyl-diphosphate geranyltrans-transferase, rxn01466; EC 2.5.1.10
10. NADPH + H+ + 2 Farnesyldiphosphate => NADP + 2 PPi + Supraene
  squalene synthase, rxn04147; EC 2.5.1.21
11. NADPH + O2 + H+ + Supraene => H2O + NADP + Squalene 2,3-oxide
  squalene,NADPH:oxygen oxidoreductase (2,3-epoxidizing), rxn02063; EC 1.14.13.132, 1.14.99.7
12. Squalene 2,3-oxide => Lanosterol
  (S)-2,3-Epoxysqualene mutase (cyclizing, lanosterol-forming), rxn02290; EC 5.4.99.7
13. NADPH + H+ + Lanosterol => NADP + 24,25-Dihydrolanosterol
  lanosterol delta24-reductase, rxn02618; EC 1.3.1.72; dG'0 -14.7 +/- 0.5 kcal/mol (eQuilibrator)
14. NADPH + O2 + H+ + 24,25-Dihydrolanosterol => H2O + NADP + 4,4-dimethyl-14alpha-hydroxymethyl-5alpha-cholesta-8-en-3beta-ol
  RXN66-11.c, rxn26782; EC 1.14.13.70
15. NADPH + O2 + H+ + 4,4-dimethyl-14alpha-hydroxymethyl-5alpha-cholesta-8-en-3beta-ol => 2 H2O + NADP + 4,4-dimethyl-14alpha-formyl-5alpha-cholesta-8-en-3beta-ol
  RXN66-12.c, rxn26784; EC 1.14.13.70
16. NADPH + O2 + 4,4-dimethyl-14alpha-formyl-5alpha-cholesta-8-en-3beta-ol => H2O + NADP + Formate + 4,4-dimethyl-5-alpha-cholesta-8,14-dien-3-beta-ol
  RXN66-13.c, rxn26786; EC 1.14.13.70
17. NADPH + H+ + 4,4-dimethyl-5-alpha-cholesta-8,14-dien-3-beta-ol <=> NADP + 4,4-Dimethyl-5alpha-cholesta-8-en-3beta-ol
  RXN66-14.c, rxn26788; EC 1.3.1.70
18. O2 + H+ + 4,4-Dimethyl-5alpha-cholesta-8-en-3beta-ol + NADH-P-OR-NOP <=> H2O + 4alpha-hydroxymethyl-4beta-methyl-5alpha-cholesta-8-en-3beta-ol + NAD-P-OR-NOP
  RXN66-15.c, rxn26797; EC 1.14.13.72
19. O2 + H+ + 4alpha-hydroxymethyl-4beta-methyl-5alpha-cholesta-8-en-3beta-ol + NADH-P-OR-NOP <=> 2 H2O + 4alpha-formyl-4beta-methyl-5alpha-cholesta-8-en-3beta-ol + NAD-P-OR-NOP
  RXN66-16.c, rxn26806; EC 1.14.13.72
20. O2 + 4alpha-formyl-4beta-methyl-5alpha-cholesta-8-en-3beta-ol + NADH-P-OR-NOP <=> H2O + 4alpha-carboxy-4beta-methyl-5alpha-cholesta-8-en-3beta-ol + NAD-P-OR-NOP
  RXN66-17.c, rxn26827; EC 1.14.13.72
21. 4alpha-carboxy-4beta-methyl-5alpha-cholesta-8-en-3beta-ol + NAD-P-OR-NOP <=> CO2 + 4alpha-methyl-5alpha-cholesta-8-en-3-one + NADH-P-OR-NOP
  RXN66-18.c, rxn26837; EC 1.1.1.170
22. NADPH + H+ + 4alpha-methyl-5alpha-cholesta-8-en-3-one <=> NADP + 4alpha-methyl-cholesta-8-enol
  RXN66-19.c, rxn26846; EC 1.1.1.270; dG'0 -2.2 +/- 0.4 kcal/mol (eQuilibrator)
23. O2 + H+ + 4alpha-methyl-cholesta-8-enol + NADH-P-OR-NOP <=> H2O + 4alpha-hydroxymethyl-5alpha-cholesta-8-en-3beta-ol + NAD-P-OR-NOP
  RXN66-20.c, rxn26850; EC 1.14.13.72
24. O2 + H+ + 4alpha-hydroxymethyl-5alpha-cholesta-8-en-3beta-ol + NADH-P-OR-NOP <=> 2 H2O + 4alpha-formyl-5alpha-cholesta-8-en-3beta-ol + NAD-P-OR-NOP
  RXN66-21.c, rxn26859; EC 1.14.13.72
25. O2 + 4alpha-formyl-5alpha-cholesta-8-en-3beta-ol + NADH-P-OR-NOP <=> H2O + 4alpha-carboxy-5alpha-cholesta-8-en-3beta-ol + NAD-P-OR-NOP
  RXN66-22.c, rxn26868; EC 1.14.13.72
26. 4alpha-carboxy-5alpha-cholesta-8-en-3beta-ol + NAD-P-OR-NOP <=> CO2 + 5alpha-cholesta-8-en-3-one + NADH-P-OR-NOP
  RXN66-23.c, rxn26877; EC 1.1.1.170
27. NADPH + H+ + 5alpha-cholesta-8-en-3-one <=> NADP + Zymostenol
  RXN66-24.c, rxn26880; EC 1.1.1.270; dG'0 -2.2 +/- 0.4 kcal/mol (eQuilibrator)
28. Lathosterol <=> Zymostenol
  5alpha-Cholest-7-en-3beta-ol delta7-delta8-isomerase, rxn02407; EC 5.3.3.5; dG'0 -1.6 +/- 2.1 kcal/mol (dGPredictor)
29. NADP + 14-Demethyllanosterol <=> NADPH + H+ + 4,4-Dimethyl-5alpha-cholesta-8,14,24-trien-3beta-ol
  4,4-dimethyl-5a-cholesta-8,24-dien-3b-ol:NADP+ D14-oxidoreductase, rxn03911; EC 1.3.1.70
30. NADP + Desmosterol <=> NADPH + H+ + 7-Dehydrodesmosterol
  RXN66-27.c, rxn26888; EC 1.3.1.21
31. O2 + H+ + 14-Demethyllanosterol + NADH-P-OR-NOP <=> H2O + 4alpha-hydroxymethyl-4beta-methyl-5alpha-cholesta-8,24-dien-3beta-ol + NAD-P-OR-NOP
  RXN66-310.c, rxn26899; EC 1.14.13.72
32. O2 + H+ + 4alpha-hydroxymethyl-4beta-methyl-5alpha-cholesta-8,24-dien-3beta-ol + NADH-P-OR-NOP <=> 2 H2O + 4alpha-formyl-4beta-methyl-5alpha-cholesta-8,24-dien-3beta-ol + NAD-P-OR-NOP
  RXN66-311.c, rxn26908; EC 1.14.13.72
33. O2 + 4alpha-formyl-4beta-methyl-5alpha-cholesta-8,24-dien-3beta-ol + NADH-P-OR-NOP <=> H2O + 4alpha-Methylzymosterol-4-carboxylate + NAD-P-OR-NOP
  RXN66-312.c, rxn26917; EC 1.14.13.72
34. NADP + 4alpha-Methylzymosterol-4-carboxylate <=> NADPH + CO2 + 3-Keto-4-methylzymosterol
  R07494, rxn07325; EC 1.1.1.170
35. NADPH + H+ + 3-Keto-4-methylzymosterol <=> NADP + 4-methylzymosterol
  4alpha-methylzymosterol:NADP+ 3-oxidoreductase, rxn14019; EC 1.1.1.270; dG'0 -2.2 +/- 0.4 kcal/mol (eQuilibrator)
36. O2 + H+ + 4-methylzymosterol + NADH-P-OR-NOP <=> H2O + 4alpha-hydroxymethyl-5alpha-cholesta-8,24-dien-3beta-ol + NAD-P-OR-NOP
  RXN66-315.c, rxn26932; EC 1.14.13.72
37. O2 + H+ + 4alpha-hydroxymethyl-5alpha-cholesta-8,24-dien-3beta-ol + NADH-P-OR-NOP <=> 2 H2O + 4alpha-formyl-5alpha-cholesta-8,24-dien-3beta-ol + NAD-P-OR-NOP
  RXN66-316.c, rxn26941; EC 1.14.13.72
38. O2 + 4alpha-formyl-5alpha-cholesta-8,24-dien-3beta-ol + NADH-P-OR-NOP <=> H2O + 4alpha-carboxy-5alpha-cholesta-8,24-dien-3beta-ol + NAD-P-OR-NOP
  RXN66-317.c, rxn26950; EC 1.14.13.72
39. 4alpha-carboxy-5alpha-cholesta-8,24-dien-3beta-ol + NAD-P-OR-NOP <=> CO2 + 5alpha-cholesta-8,24-dien-3-one + NADH-P-OR-NOP
  RXN66-318.c, rxn26959; EC 1.1.1.170
40. NADPH + H+ + 5alpha-cholesta-8,24-dien-3-one <=> NADP + Zymosterol
  RXN66-319.c, rxn26965; EC 1.1.1.270
41. Zymosterol <=> 5alpha-Cholesta-7,24-dien-3beta-ol
  delta8,24-Cholestadien-3beta-ol delta7-delta8-isomerase, rxn03281; EC 5.3.3.5; dG'0 1.6 +/- 0.0 kcal/mol (openTECR)
42. NADPH + H+ + 5alpha-Cholesta-7,24-dien-3beta-ol => NADP + Lathosterol
  lanosterol D24-reductase, rxn03973; EC 1.3.1.72
43. NADH + O2 + H+ + Lathosterol => 2 H2O + NAD + Provitamin D3
  5alpha-cholest-7-en-3beta-ol, NADH:oxygen 5-oxidoreductase, rxn02371; EC 1.14.21.6
44. NADPH + O2 + H+ + 14-Demethyllanosterol => H2O + NADP + 4alpha-hydroxymethyl-4beta-methyl-5alpha-cholesta-8,24-dien-3beta-ol
  RXN66-310.c.metaexp.NADP_NADPH, rxn26900; EC 1.14.13.72
45. NADPH + O2 + H+ + 4alpha-hydroxymethyl-4beta-methyl-5alpha-cholesta-8,24-dien-3beta-ol => 2 H2O + NADP + 4alpha-formyl-4beta-methyl-5alpha-cholesta-8,24-dien-3beta-ol
  RXN66-311.c.metaexp.NADP_NADPH, rxn26909; EC 1.14.13.72
46. NADPH + O2 + 4alpha-formyl-4beta-methyl-5alpha-cholesta-8,24-dien-3beta-ol => H2O + NADP + 4alpha-Methylzymosterol-4-carboxylate
  RXN66-312.c.metaexp.NADP_NADPH, rxn26918; EC 1.14.13.72
47. 4alpha-Methylzymosterol-4-carboxylate + NAD-P-OR-NOP <=> CO2 + 3-Keto-4-methylzymosterol + NADH-P-OR-NOP
  RXN66-313.c, rxn26926; EC 1.1.1.170
48. NAD + 4alpha-Methylzymosterol-4-carboxylate <=> NADH + CO2 + 3-Keto-4-methylzymosterol
  RXN66-313.c.metaexp.NAD_NADH, rxn26927; EC 1.1.1.170
49. NADH + O2 + H+ + 14-Demethyllanosterol => H2O + NAD + 4alpha-hydroxymethyl-4beta-methyl-5alpha-cholesta-8,24-dien-3beta-ol
  RXN66-310.c.metaexp.NAD_NADH, rxn37505; EC 1.14.13.72
50. NADH + O2 + H+ + 4alpha-hydroxymethyl-4beta-methyl-5alpha-cholesta-8,24-dien-3beta-ol => 2 H2O + NAD + 4alpha-formyl-4beta-methyl-5alpha-cholesta-8,24-dien-3beta-ol
  RXN66-311.c.metaexp.NAD_NADH, rxn37510; EC 1.14.13.72
51. NADH + O2 + 4alpha-formyl-4beta-methyl-5alpha-cholesta-8,24-dien-3beta-ol => H2O + NAD + 4alpha-Methylzymosterol-4-carboxylate
  RXN66-312-(NAD), rxn31038; EC 1.14.13.72
52. CoA => 2 Acetyl-CoA
  unnamed reaction, rxn43338
53. 2 Acetyl-CoA <=> CoA + Acetoacetyl-CoA
  Acetyl-CoA:acetyl-CoA C-acetyltransferase, rxn00178; EC 2.3.1.9; dG'0 5.7 +/- 0.6 kcal/mol (openTECR)
54. H2O + Acetyl-CoA + Acetoacetyl-CoA => CoA + H+ + HMG-CoA
  acetyl-CoA:acetoacetyl-CoA C-acetyltransferase (thioester-hydrolysing, carboxymethyl-forming), rxn01454; EC 2.3.3.10, 4.1.3.5; dG'0 -6.2 +/- 0.6 kcal/mol (eQuilibrator)
55. NADPH + O2 + H+ + Lathosterol => 2 H2O + NADP + Provitamin D3
  5alpha-cholest-7-en-3beta-ol, NADPH:oxygen 5-oxidoreductase, rxn04993; EC 1.14.21.6
56. O2 + H+ + Lathosterol + NADH-P-OR-NOP <=> 2 H2O + Provitamin D3 + NAD-P-OR-NOP
  delta7-sterol-C5(6)-desaturase, rxn17125; EC 1.14.21.6
57. NADH + O2 + 5alpha-Cholesta-7,24-dien-3beta-ol + FERRICYTOCHROME-B5 <=> H2O + NAD + 7-Dehydrodesmosterol + FERROCYTOCHROME-B5
  RXN-11887.c, rxn22214; EC 1.3.3.-
58. O2 + 2 H+ + 4alpha-hydroxymethyl-4beta-methyl-5alpha-cholesta-8-en-3beta-ol + 2 FERROCYTOCHROME-B5 <=> 2 H2O + 4alpha-formyl-4beta-methyl-5alpha-cholesta-8-en-3beta-ol + 2 FERRICYTOCHROME-B5
  4alpha-hydroxymethyl-4beta-methyl-5alpha-cholesta-8-en-3beta-ol 4-dehydrogenase, rxn40495
59. NADH + O2 + 4alpha-formyl-4beta-methyl-5alpha-cholesta-8-en-3beta-ol => H2O + NAD + 4alpha-carboxy-4beta-methyl-5alpha-cholesta-8-en-3beta-ol
  RXN66-17-(NAD), rxn31021; EC 1.14.13.72
60. NADP + 4alpha-carboxy-4beta-methyl-5alpha-cholesta-8-en-3beta-ol <=> NADPH + CO2 + 4alpha-methyl-5alpha-cholesta-8-en-3-one
  RXN66-18.c.metaexp.NADP_NADPH, rxn37479; EC 1.1.1.170
61. NAD + 4alpha-carboxy-4beta-methyl-5alpha-cholesta-8-en-3beta-ol <=> NADH + CO2 + 4alpha-methyl-5alpha-cholesta-8-en-3-one
  RXN66-18.c.metaexp.NAD_NADH, rxn37480; EC 1.1.1.170
62. H+ + 2 Farnesyldiphosphate + NADH-P-OR-NOP <=> 2 PPi + Supraene + NAD-P-OR-NOP
  squalene synthase, rxn23431; EC 2.5.1.21
63. O2 + Supraene + Reduced flavin <=> H2O + Flavin
  unnamed reaction, rxn48558; EC 1.14.14.17
64. NADPH + O2 + H+ + Lanosterol => H2O + NADP + 4,4-dimethyl-14alpha-hydroxymethyl-5alpha-cholesta-8,24-dien-3beta-ol
  RXN66-303.c, rxn26892; EC 1.14.13.70
65. NADPH + O2 + H+ + 4,4-dimethyl-14alpha-hydroxymethyl-5alpha-cholesta-8,24-dien-3beta-ol => 2 H2O + NADP + 4,4-dimethyl-14alpha-formyl-5alpha-cholesta-8,24-dien-3beta-ol
  RXN66-304.c, rxn26894; EC 1.14.13.70
66. NADPH + O2 + 4,4-dimethyl-14alpha-formyl-5alpha-cholesta-8,24-dien-3beta-ol => H2O + NADP + Formate + 4,4-Dimethyl-5alpha-cholesta-8,14,24-trien-3beta-ol
  RXN66-305.c, rxn26896; EC 1.14.13.70
67. NADPH + O2 + H+ + 4-methylzymosterol => H2O + NADP + 4alpha-hydroxymethyl-5alpha-cholesta-8,24-dien-3beta-ol
  RXN66-315.c.metaexp.NADP_NADPH, rxn26933; EC 1.14.13.72
68. NADPH + O2 + H+ + 4alpha-hydroxymethyl-5alpha-cholesta-8,24-dien-3beta-ol => 2 H2O + NADP + 4alpha-formyl-5alpha-cholesta-8,24-dien-3beta-ol
  RXN66-316.c.metaexp.NADP_NADPH, rxn26942; EC 1.14.13.72
69. NADPH + O2 + 4alpha-formyl-5alpha-cholesta-8,24-dien-3beta-ol => H2O + NADP + 4alpha-carboxy-5alpha-cholesta-8,24-dien-3beta-ol
  RXN66-317.c.metaexp.NADP_NADPH, rxn26951; EC 1.14.13.72
70. NADP + 4alpha-carboxy-5alpha-cholesta-8,24-dien-3beta-ol <=> NADPH + CO2 + 5alpha-cholesta-8,24-dien-3-one
  RXN66-318.c.metaexp.NADP_NADPH, rxn26960; EC 1.1.1.170
71. NAD + 4alpha-carboxy-5alpha-cholesta-8,24-dien-3beta-ol <=> NADH + CO2 + 5alpha-cholesta-8,24-dien-3-one
  RXN66-318.c.metaexp.NAD_NADH, rxn26961; EC 1.1.1.170
72. NADPH + O2 + 4alpha-formyl-4beta-methyl-5alpha-cholesta-8-en-3beta-ol => H2O + NADP + 4alpha-carboxy-4beta-methyl-5alpha-cholesta-8-en-3beta-ol
  RXN66-17-(NADP), rxn31022; EC 1.14.13.72
73. NADH + O2 + 4alpha-formyl-5alpha-cholesta-8-en-3beta-ol => H2O + NAD + 4alpha-carboxy-5alpha-cholesta-8-en-3beta-ol
  RXN66-22-(NAD), rxn31027; EC 1.14.13.72
74. NADP + 4alpha-carboxy-5alpha-cholesta-8-en-3beta-ol <=> NADPH + CO2 + 5alpha-cholesta-8-en-3-one
  RXN66-23.c.metaexp.NADP_NADPH, rxn37499; EC 1.1.1.170
75. NAD + 4alpha-carboxy-5alpha-cholesta-8-en-3beta-ol <=> NADH + CO2 + 5alpha-cholesta-8-en-3-one
  RXN66-23.c.metaexp.NAD_NADH, rxn37500; EC 1.1.1.170
76. NADPH + O2 + 4alpha-formyl-5alpha-cholesta-8-en-3beta-ol => H2O + NADP + 4alpha-carboxy-5alpha-cholesta-8-en-3beta-ol
  RXN66-22-(NADP), rxn31028; EC 1.14.13.72
77. NADH + O2 + 4alpha-formyl-5alpha-cholesta-8,24-dien-3beta-ol => H2O + NAD + 4alpha-carboxy-5alpha-cholesta-8,24-dien-3beta-ol
  RXN66-317-(NAD), rxn31044; EC 1.14.13.72
78. NADH + H+ + 2 Farnesyldiphosphate => NAD + 2 PPi + Supraene
  squalene synthase, rxn37182; EC 2.5.1.21
79. NADPH + O2 + H+ + 4,4-Dimethyl-5alpha-cholesta-8-en-3beta-ol => H2O + NADP + 4alpha-hydroxymethyl-4beta-methyl-5alpha-cholesta-8-en-3beta-ol
  RXN66-15.c.metaexp.NADP_NADPH, rxn37461; EC 1.14.13.72
80. NADPH + O2 + H+ + 4alpha-hydroxymethyl-4beta-methyl-5alpha-cholesta-8-en-3beta-ol => 2 H2O + NADP + 4alpha-formyl-4beta-methyl-5alpha-cholesta-8-en-3beta-ol
  RXN66-16.c.metaexp.NADP_NADPH, rxn37467; EC 1.14.13.72
81. O2 + H+ + 4alpha-formyl-4beta-methyl-5alpha-cholesta-8-en-3beta-ol + 2 FERROCYTOCHROME-B5 <=> H2O + 4alpha-carboxy-4beta-methyl-5alpha-cholesta-8-en-3beta-ol + 2 FERRICYTOCHROME-B5
  4alpha-formyl-4beta-methyl-5alpha-cholesta-8-en-3beta-ol 4-hydroxylase, rxn47955
82. NADH + O2 + H+ + 4,4-Dimethyl-5alpha-cholesta-8-en-3beta-ol => H2O + NAD + 4alpha-hydroxymethyl-4beta-methyl-5alpha-cholesta-8-en-3beta-ol
  RXN66-15.c.metaexp.NAD_NADH, rxn37462; EC 1.14.13.72
83. NADH + O2 + H+ + 4alpha-hydroxymethyl-4beta-methyl-5alpha-cholesta-8-en-3beta-ol => 2 H2O + NAD + 4alpha-formyl-4beta-methyl-5alpha-cholesta-8-en-3beta-ol
  RXN66-16.c.metaexp.NAD_NADH, rxn37468; EC 1.14.13.72
84. NADPH + O2 + H+ + 4alpha-methyl-cholesta-8-enol => H2O + NADP + 4alpha-hydroxymethyl-5alpha-cholesta-8-en-3beta-ol
  RXN66-20.c.metaexp.NADP_NADPH, rxn37481; EC 1.14.13.72
85. NADPH + O2 + H+ + 4alpha-hydroxymethyl-5alpha-cholesta-8-en-3beta-ol => 2 H2O + NADP + 4alpha-formyl-5alpha-cholesta-8-en-3beta-ol
  RXN66-21.c.metaexp.NADP_NADPH, rxn37487; EC 1.14.13.72
86. O2 + H+ + 4alpha-formyl-5alpha-cholesta-8-en-3beta-ol + 2 FERROCYTOCHROME-B5 <=> H2O + 4alpha-carboxy-5alpha-cholesta-8-en-3beta-ol + 2 FERRICYTOCHROME-B5
  4alpha-formyl-5alpha-cholesta-8-en-3beta-ol 4-hydroxylase, rxn47822
87. NADH + O2 + H+ + 4alpha-methyl-cholesta-8-enol => H2O + NAD + 4alpha-hydroxymethyl-5alpha-cholesta-8-en-3beta-ol
  RXN66-20.c.metaexp.NAD_NADH, rxn37482; EC 1.14.13.72
88. NADH + O2 + H+ + 4alpha-hydroxymethyl-5alpha-cholesta-8-en-3beta-ol => 2 H2O + NAD + 4alpha-formyl-5alpha-cholesta-8-en-3beta-ol
  RXN66-21.c.metaexp.NAD_NADH, rxn37488; EC 1.14.13.72
89. NADH + O2 + H+ + 4-methylzymosterol => H2O + NAD + 4alpha-hydroxymethyl-5alpha-cholesta-8,24-dien-3beta-ol
  RXN66-315.c.metaexp.NAD_NADH, rxn37522; EC 1.14.13.72
90. NADH + O2 + H+ + 4alpha-hydroxymethyl-5alpha-cholesta-8,24-dien-3beta-ol => 2 H2O + NAD + 4alpha-formyl-5alpha-cholesta-8,24-dien-3beta-ol
  RXN66-316.c.metaexp.NAD_NADH, rxn37527; EC 1.14.13.72
91. O2 + H+ + 4alpha-formyl-5alpha-cholesta-8,24-dien-3beta-ol + 2 FERROCYTOCHROME-B5 <=> H2O + 4alpha-carboxy-5alpha-cholesta-8,24-dien-3beta-ol + 2 FERRICYTOCHROME-B5
  4alpha-formyl-5alpha-cholesta-8,24-dien-3beta-ol 4-hydroxylase, rxn44338
92. O2 + Reduced flavin + 4,4-dimethyl-14alpha-formyl-5alpha-cholesta-8,24-dien-3beta-ol <=> H2O + Formate + 2 H+ + 4,4-Dimethyl-5alpha-cholesta-8,14,24-trien-3beta-ol + Flavin
  14-oxolanosterol deformylase, rxn41727
93. O2 + 2 H+ + 5alpha-Cholesta-7,24-dien-3beta-ol + 2 FERROCYTOCHROME-B5 <=> 2 H2O + 7-Dehydrodesmosterol + 2 FERRICYTOCHROME-B5
  unnamed reaction, rxn42628; EC 1.14.19.20
94. O2 + 2 H+ + 4alpha-methyl-cholesta-8-enol + 2 FERROCYTOCHROME-B5 <=> H2O + 4alpha-hydroxymethyl-5alpha-cholesta-8-en-3beta-ol + 2 FERRICYTOCHROME-B5
  4alpha-methyl-cholesta-8-enol 4-hydroxylase, rxn43116
95. O2 + 2 H+ + 4alpha-hydroxymethyl-5alpha-cholesta-8-en-3beta-ol + 2 FERROCYTOCHROME-B5 <=> 2 H2O + 4alpha-formyl-5alpha-cholesta-8-en-3beta-ol + 2 FERRICYTOCHROME-B5
  4alpha-hydroxymethyl-5alpha-cholesta-8-en-3beta-ol 4-dehydrogenase, rxn45049
96. O2 + H+ + 4alpha-formyl-4beta-methyl-5alpha-cholesta-8,24-dien-3beta-ol + 2 FERROCYTOCHROME-B5 <=> H2O + 4alpha-Methylzymosterol-4-carboxylate + 2 FERRICYTOCHROME-B5
  4alpha-formyl-4beta-methyl-5alpha-cholesta-8,24-dien-3beta-ol 4-hydroxylase, rxn43309
97. O2 + 2 H+ + 4,4-Dimethyl-5alpha-cholesta-8-en-3beta-ol + 2 FERROCYTOCHROME-B5 <=> H2O + 4alpha-hydroxymethyl-4beta-methyl-5alpha-cholesta-8-en-3beta-ol + 2 FERRICYTOCHROME-B5
  4,4-dimethyl-5alpha-cholesta-8-en-3-beta-ol 4-hydroxylase, rxn43332
98. O2 + Reduced flavin + 4,4-dimethyl-14alpha-hydroxymethyl-5alpha-cholesta-8-en-3beta-ol <=> 2 H2O + H+ + Flavin + 4,4-dimethyl-14alpha-formyl-5alpha-cholesta-8-en-3beta-ol
  4,4-dimethyl-14alpha-hydroxymethyl-5alpha-cholesta-8-en-3beta-ol 14-dehydrogenase, rxn43647
99. O2 + Reduced flavin + 4,4-dimethyl-14alpha-formyl-5alpha-cholesta-8-en-3beta-ol <=> H2O + Formate + 2 H+ + Flavin + 4,4-dimethyl-5-alpha-cholesta-8,14-dien-3-beta-ol
  4,4-dimethyl-14alpha-formyl-5alpha-cholesta-8-en-3beta-ol deformylase, rxn48297
100. O2 + 2 H+ + 4alpha-hydroxymethyl-5alpha-cholesta-8,24-dien-3beta-ol + 2 FERROCYTOCHROME-B5 <=> 2 H2O + 4alpha-formyl-5alpha-cholesta-8,24-dien-3beta-ol + 2 FERRICYTOCHROME-B5
  4alpha-hydroxymethyl-5alpha-cholesta-8,24-dien-3beta-ol dehydrogenase, rxn44733
101. O2 + Lanosterol + Reduced flavin <=> H2O + H+ + Flavin + 4,4-dimethyl-14alpha-hydroxymethyl-5alpha-cholesta-8,24-dien-3beta-ol
  lanosterol 14-hydroxylase, rxn45166
102. O2 + Reduced flavin + 4,4-dimethyl-14alpha-hydroxymethyl-5alpha-cholesta-8,24-dien-3beta-ol <=> 2 H2O + H+ + Flavin + 4,4-dimethyl-14alpha-formyl-5alpha-cholesta-8,24-dien-3beta-ol
  14-hydroxylanosterol 14-dehydrogenase, rxn47466
103. O2 + 2 H+ + Lathosterol + 2 FERROCYTOCHROME-B5 <=> 2 H2O + Provitamin D3 + 2 FERRICYTOCHROME-B5
  unnamed reaction, rxn45763
104. O2 + 24,25-Dihydrolanosterol + Reduced flavin <=> H2O + H+ + Flavin + 4,4-dimethyl-14alpha-hydroxymethyl-5alpha-cholesta-8-en-3beta-ol
  24,25-dihydrolanosterol 14-hydroxylase, rxn45987
105. O2 + 2 H+ + 4-methylzymosterol + 2 FERROCYTOCHROME-B5 <=> H2O + 4alpha-hydroxymethyl-5alpha-cholesta-8,24-dien-3beta-ol + 2 FERRICYTOCHROME-B5
  4alpha-methyl-zymosterol 4-hydroxylase, rxn47112
106. O2 + 2 H+ + 14-Demethyllanosterol + 2 FERROCYTOCHROME-B5 <=> H2O + 4alpha-hydroxymethyl-4beta-methyl-5alpha-cholesta-8,24-dien-3beta-ol + 2 FERRICYTOCHROME-B5
  4,4-dimethylzymosterol 4-hydroxylase, rxn47322
107. O2 + 2 H+ + 4alpha-hydroxymethyl-4beta-methyl-5alpha-cholesta-8,24-dien-3beta-ol + 2 FERROCYTOCHROME-B5 <=> 2 H2O + 4alpha-formyl-4beta-methyl-5alpha-cholesta-8,24-dien-3beta-ol + 2 FERRICYTOCHROME-B5
  4alpha-hydroxymethyl-4beta-methyl-5alpha-cholesta-8,24-dien-3beta-ol dehydrogenase, rxn47706

Name of this MetaCyc pathway: superpathway of cholesterol biosynthesis
Classes: Sterol Biosynthesis; Fatty Acid and Lipid Biosynthesis
Contains: cholesterol biosynthesis I; cholesterol biosynthesis II (via 24,25-dihydrolanosterol); cholesterol biosynthesis III (via desmosterol); epoxysqualene biosynthesis; geranyl diphosphate biosynthesis; lanosterol biosynthesis; mevalonate pathway I; trans, trans-farnesyl diphosphate biosynthesis